The metabolism of the fat body on a rich diet favors pyruvate/acetyl-CoA production and macromolecule biosynthesis
Adipocyte Metabolic Pathways Regulated by Diet Control the Female Germline Stem Cell Lineage in Drosophila melanogaster. Shinya Matsuoka, et al. Genetics. 2017 Jun;206(2):953-971. PMC5499197, F4

The metabolism of the fat body on a rich diet favors pyruvate/acetyl-CoA production and macromolecule biosynthesis. (A) Diagram of diet-dependent changes in the levels of metabolic enzymes in the glycolytic pathway, citric acid cycle, and electron transport chain. Enzymes showing relatively high or low abundance on a rich diet are highlighted in red or blue, respectively. Regulatory enzymes are indicated by a black rectangular outline. Poor to Rich iTRAQ (isobaric tags for relative and absolute quantification) ratio is shown for each metabolic enzyme. Solid arrows indicate direct conversion of metabolites, whereas dashed arrows signify multiple enzymatic steps. Regulatory enzymes that contribute to pyruvate/acetyl-CoA production, including Hex-C (Hexokinase-C), Pepck (phosphoenolpyruvate carboxykinase), AcCoAS (acetyl-CoA synthase), and ATPCL (ATP citrate lyase) are upregulated on a rich diet, whereas regulatory enzymes in the citric acid cycle and electron transport chain are downregulated on a rich diet, suggesting that the fat body favors building block production. (B) Live adipocytes from females maintained for 16 hr either on rich or poor diet simultaneously stained with the membrane potential-dependent mitochondrial dye tetramethylrhodamine, ethyl ester (TMRE) and the membrane potential-independent mitochondrial dye Mitotracker Green FM (MTGFM). Scale bar, 40 μm. (C and D) Average normalized mitochondrial activity (TMRE/MTGFM ratio) (C) and average MTGFM intensity (proportional to total mitochondrial mass) (D) in adipocytes from females illustrated in (B) (n = 31 adipocyte fields for Rich and n = 32 adipocyte fields for Poor; 16 females were examined for each dietary condition). n.s., not significant, Student’s t-test.

Possible Drosophila melanogaster genes, matched automatically to the figure's text: On, Rich, Low, Hex-C, CG32444, CG6287, AcCoAS, FASN1, ATPCL, Got2, kdn, CG5214, Coa, slgA, blw
